Organism: Homo sapiens
Source: Phosphatome, family

Members (13):
PPEF1, PPEF2, PPP1CA, PPP1CB, PPP1CC, PPP2CA, PPP2CB, PPP3CA, PPP3CB, PPP3CC, PPP4C, PPP5C, PPP6C

Category: PPP